L-arabinose degradation via L-ribulose in Escherichia coli O7:K1 (strain IAI39 / ExPEC)

Class: Carbohydrate degradation

Sub-pathway: D-xylulose 5-phosphate from L-arabinose (bacterial route)
Step 1 of 3: L-arabinose isomerase, gene araA (ECIAI39_0065), UniProt B7NHG8, EC 5.3.1.4
  beta-L-arabinopyranose = L-ribulose [RHEA:14821]
  Cofactors: Mn(2+)
  Evidence for the pathway: by sequence model
Step 2 of 3: Ribulokinase, gene araB (ECIAI39_0066), UniProt B7NHG9, EC 2.7.1.16
  D-ribulose + ATP = D-ribulose 5-phosphate + ADP + H(+) [RHEA:17601]
  L-ribulose + ATP = L-ribulose 5-phosphate + ADP + H(+) [RHEA:22072]
  Evidence for the pathway: by sequence model
